Target: ATG7
Organism: Homo sapiens
Identifier: O95352
Protein name: Ubiquitin-like modifier-activating enzyme ATG7

Regulation collected from pathway and interaction resources:
ATG12 (Ubiquitin-like protein ATG12) activates ATG7 [AlzPathway, HINT, HPRD, InnateDB, Lit-BM-17, Wang; PMID 15197469, 11096062, 11890701, 12482611, 20562859, 28253953]
GABARAPL2 (Gamma-aminobutyric acid receptor-associated protein-like 2) activates ATG7 [AlzPathway, HINT, HPRD, InnateDB, IntAct, SPIKE, Wang; PMID 15197469, 11096062, 16303767, 20562859, 11890701, 17145710]
GABARAP (Gamma-aminobutyric acid receptor-associated protein) activates ATG7 [HINT, HPRD, InnateDB, IntAct, SPIKE, Wang; PMID 11096062, 16303767, 20562859, 11890701, 17145710]
FOXO1 (Forkhead box protein O1) activates ATG7 [BioGRID, SPIKE; PMID 30689742, 20543840]
GABARAPL1 (Gamma-aminobutyric acid receptor-associated protein-like 1) activates ATG7 [SPIKE, Wang; PMID 20562859]
HSF1 (Heat shock factor protein 1) acts on ATG7 [ARN; PMID 23386620]
TP63 (Tumor protein 63) acts on ATG7 [ARN; PMID 22356768]
TP73 (Tumor protein p73) acts on ATG7 [ARN; PMID 19001857]
Signalling regulators without a cited paper, each activates ATG7: PRKACA, PRKCA [KEGG]
AR (Androgen receptor) regulates transcription of ATG7 [HTRIdb; PMID 20610535]
HSF1 (Heat shock factor protein 1) induces transcription of ATG7 [ExTRI, NTNU.Curated, TRRUST, DoRothEA confidence D; PMID 23386620]
hsa-miR-375-3p targets the mRNA of ATG7 [ncRDeathDB; PMID 22135297, 22504094, 22902544, 22929050, 22929051]
hsa-miR-20;hsa-miR-20a targets the mRNA of ATG7 [miRTarBase, ncRDeathDB; PMID 32661238, 25485521, 25617127]
hsa-miR-129 targets the mRNA of ATG7 [miRTarBase; PMID 31781210, 33637694]
hsa-miR-17-3p;hsa-miR-17* targets the mRNA of ATG7 [ncRDeathDB; PMID 23792642, 25617127]
hsa-miR-17-5p targets the mRNA of ATG7 [ncRDeathDB; PMID 23792642, 25617127]
hsa-miR-20a-3p targets the mRNA of ATG7 [ncRDeathDB; PMID 25485521, 25617127]
hsa-let-7a targets the mRNA of ATG7 [ncRDeathDB; PMID 23143396]
hsa-let-7a-2* targets the mRNA of ATG7 [ncRDeathDB; PMID 23143396]
hsa-let-7a-3p targets the mRNA of ATG7 [ncRDeathDB; PMID 23143396]
hsa-miR-155* targets the mRNA of ATG7 [ncRDeathDB; PMID 24130493]
hsa-miR-155-5p targets the mRNA of ATG7 [ncRDeathDB; PMID 24130493]
hsa-miR-16 targets the mRNA of ATG7 [ncRDeathDB; PMID 23143396]
hsa-miR-16-1* targets the mRNA of ATG7 [ncRDeathDB; PMID 23143396]
hsa-miR-16-2-3p targets the mRNA of ATG7 [ncRDeathDB; PMID 23143396]
hsa-miR-188-3p targets the mRNA of ATG7 [miRTarBase; PMID 36846012]
hsa-miR-199a-5p targets the mRNA of ATG7 [ncRDeathDB; PMID 22713463]
hsa-miR-19b-3p targets the mRNA of ATG7 [ncRDeathDB; PMID 25617127]
hsa-miR-20b-5p targets the mRNA of ATG7 [miRTarBase; PMID 36090477]
hsa-miR-542-5p targets the mRNA of ATG7 [miRTarBase; PMID 33394350]
hsa-miR-96 targets the mRNA of ATG7 [ncRDeathDB; PMID 25333253]
hsa-miR-96-3p targets the mRNA of ATG7 [ncRDeathDB; PMID 25333253]
Binding partners, no direction known: SIRT1 [BioGRID, DIP, InnateDB, IntAct; PMID 18296641]

Intercellular roles and location: ecm, intracellular
SIGNOR pathways: Autophagy